MNXR197958: vomilenine reductase

Reaction: 1,2-dihydrovomilenine (MNXM1371404) + NADP(+) (MNXM5) = H(+) (MNXM1) + vomilenine (MNXM726775) + NADPH (MNXM738702)
Mass and charge balanced.
EC numbers: 1.5.1.32 (vomilenine reductase)

The same reaction in each source database:
- MetaCyc 1.5.1.32-RXN: 1,2-dihydrovomilenine + NADP+ <= vomilenine + NADPH + H+
